YNR048W, putative aminophospholipid translocase regulatory protein (Saccharomyces cerevisiae S288c)

Lipid-related gene in the LIPID MAPS Proteome Database (LMP007445). Gene ID 855784. UniProt P53740.

Synonyms: CRF1
Similarity: Belongs to the CDC50/LEM3 family
Similarity: Belongs to the CDC50/LEM3 family. {ECO:0000305}.
Subcellular Location: Membrane; Multi-pass membrane protein.
GO process: phospholipid translocation (IGI)
GO component: integral component of membrane (IEA); trans-Golgi network (IPI)
Domains: CDC50/LEM3 family